# Myopathy with lactic acidosis and sideroblastic anaemia
KEGG disease H00898
Also called: Mitochondrial myopathy and sideroblastic anemia
Category: Inherited metabolic disorder

Myopathy with lactic acidosis and sideroblastic anaemia (MLASA) is a rare autosomal recessive oxidative phosphorylation disorder specific to skeletal muscle and bone marrow. MLASA has been associated with a missense mutation in pseudouridylate synthase 1 (PUS1), an enzyme located in both nucleus and mitochondria, which converts uridine into pseudouridine in several cytosolic and mitochondrial tRNA positions and increases the efficiency of protein synthesis in both compartments. Recently, it has been reported that a mutation of the mitochondrial tyrosyl-tRNA synthetase gene, YARS2, also causes MLASA.

Genes:
* (MLASA1) PUS1 (pseudouridine synthase 1)
* (MLASA2) YARS2 (tyrosyl-tRNA synthetase 2)

Pathways:
* Aminoacyl-tRNA biosynthesis (hsa00970)

Parent group:
* Mitochondrial disease

Classification:
* Human diseases in ICD-11 classification > 03 Diseases of the blood or blood-forming organs > Anaemias or other erythrocyte disorders > 3A72  Sideroblastic anaemia

Cross-references:
* ICD-11: 3A72.0Y
* OMIM: 600462 613561

References:
* Fernandez-Vizarra E et al. Nonsense mutation in pseudouridylate synthase 1 (PUS1) in two brothers affected by myopathy, lactic acidosis and sideroblastic anaemia (MLASA). J Med Genet 44:173-80 (2007) PMID:17056637 [MLASA1]
* Riley LG et al. Mutation of the mitochondrial tyrosyl-tRNA synthetase gene, YARS2, causes myopathy, lactic acidosis, and sideroblastic anemia--MLASA syndrome. Am J Hum Genet 87:52-9 (2010) PMID:20598274 [MLASA2]
